SynGO synapse annotation of Hnrnpk
Organism: Rattus norvegicus
Type: Gene Ontology causal activity model
Rationale: hnRNP K localised is enriched in dendritic spines of primary rat hippocampal neurons (div 18). Since the overlap with PSD-95 staining is better than with VGLUT staining, the signal is assumed to be post-synaptic. 25/9/2017 Pim - Literal: "In hippocampal neurons, hnRNP K was detected in the dendritic spines and colocalized with the presynaptic protein VGLUT1 and the postsynaptic scaffolding protein PSD-95". Experimental description: "All experiments were performed on dissociated hippocampal neurons prepared from rat embryos of either sex at a gestational age of 18 d and transfected at 12 d in ..."
Gene products: Hnrnpk

Annotated activities:
1. activity of Hnrnpk [PMID 24990929]
   occurs in: postsynapse (part of glutamatergic synapse (part of hippocampal formation)) [PMID 24990929]